Protein complexes predicted from mass spectrometry experiments, hu.MAP 3.0, confidence level 6 of 6 (1 is the highest)
Organism: Homo sapiens
Each line gives the genes, then the name.

TNFRSF6B, GNS, FKBP2, S100A5, ENGASE, FBXO3, POLDIP2 -> Complex 11879.1
SHTN1, CFAP141, KIF20B -> Complex 11880.1
TNXB, PAK6 -> Complex 11881.1
CAPN15, LY6G6D, BTN1A1, HERPUD1, RNF139 -> Complex 11882.1
SH2B2, IRF6, PRPSAP2, NMT2, PRPS2, PRPS1L1, PRPS1, LIPE, KLF5, PRPSAP1, ELF2, SRGAP1, ACSS2, GMIP, IVNS1ABP -> Complex 11883.1
PKD2, TRPM8, CNGA4, TRPM4, FAM3D, PKD2L2 -> Complex 11884.1
FABP1, GNPNAT1 -> Complex 11885.1
ARHGEF18, MAGEE2 -> Complex 11886.1
FN1, ITGA5, TGM2, MEPE, PLA2G2E -> Complex 11887.1
HTR3E, TRAFD1, TBX3, GET3, UBL4A, BAG6, SOX4, PDE12, SLC25A48, GET4, CATSPERD, UBL4B, ANKZF1 -> Complex 11888.1
RIOK3, RAD51C, SLC2A13 -> Complex 11889.1
ADORA3, TSPO, SLC5A8, OSTC -> Complex 11890.1
RABEP1, CEP192, RABEP2, RABGEF1 -> Complex 11891.1
SDK2, PCDH20, PCDH19, OPA3, PCDH9, CELSR2, CELSR3, PCDHGC3, PCDHGB4, PCDHB1, PCDHGB7, PCDHGB6, PCDHGB5, PCDHGB3, PCDHGB2, PCDHGB1, PCDHGA11 -> Complex 11892.1
TPD52L2, GRIN3B, TPD52, TPD52L1, GRIN3A, C19orf44 -> Complex 11893.1
PCDHGA12, CDON, PCDH19, C18orf32, DCHS1, OPA3, PCDH12, CELSR3, PCDHGB4, PCDHB1, PCDHGB7, PCDHGB6, PCDHGB5, PCDHGB3, PCDHGB2, PCDHGB1, PCDHGA11 -> Complex 11894.1
PRSS1, PRSS2, CD8B, FCER1A, PRSS3, DKK2 -> Complex 11895.1
CHMP1B, CPXCR1, FNIP1, ZFYVE19, VTA1, FNIP2 -> Complex 11896.1
RAP1A, ADGRF3, RGL1 -> Complex 11897.1
ZNF623, VWCE, FIZ1, UNK, ZNF391 -> Complex 11898.1
CENPX, CHP2, ZFY, ZFX, ITGB3BP, CENPW, EEIG2, CENPP, CENPU, CENPQ, CENPL, CENPI, CENPT, CENPN, CENPK, CENPO, MRPS26, CENPH, CENPM, TBC1D13 -> Complex 11899.1
TUB, SMYD5 -> Complex 11900.1
CHAD, CNPY4, RXFP2 -> Complex 11901.1
ABLIM3, GNPDA1, GNPDA2, ZNF426, AMDHD2 -> Complex 11902.1
AK1, MRE11 -> Complex 11903.1
NUDT1, WDFY1, TMEM123, MYLIP, THAP1 -> Complex 11904.1
BPGM, PGAM2, PGAM1, PGAM4, KLF16 -> Complex 11905.1
DOCK11, C10orf88 -> Complex 11906.1
KRT5, KRT73 -> Complex 11907.1
MIF, UCP2 -> Complex 11908.1
SMAD1, SMURF2, SP110, SMURF1 -> Complex 11909.1
NUAK1, GDF5, CCDC146, TMEM102, RAB3IL1, RAB3IP, SNRK -> Complex 11910.1
NOL4, LCORL, TEX9, NOL4L, NCKAP5L -> Complex 11911.1
DNAJC8, TRIM21, MFAP1, RBM6, RBM10, CCAR1, AGGF1, PPIL4, PCNP, RBM33, RBM17, UIMC1, TRIR, NSRP1, PLAAT2, SCAF8 -> Complex 11912.1
PIK3CD, PIK3R2, IRS4, PIK3R1, PIK3CA, PIK3CB, UBQLNL, ZDHHC1, PIK3R3, FLRT1, NISCH -> Complex 11913.1
AAMP, DNAJC21, AEN, GPRASP2, ACE2 -> Complex 11914.1
ACADVL, TRIM43, DHRS4 -> Complex 11915.1
CHRNB1, TMEM47, SNX8 -> Complex 11916.1
SLC25A26, SLC33A2, CHIA -> Complex 11917.1
TRIM49, CD19, MINDY3, PLAAT2, SCAF8 -> Complex 11918.1
